Target: Cx30
Class: ion channel
Family: Connexins and Pannexins
Genes: human GJB6; mouse Gjb6; rat Gjb6

Ligands:
- Endogenous: Ca2+ (inhibitor, non-selective; human; blocked by raising external Ca2+)
- Approved drug: flufenamic acid (inhibitor, non-selective; human)
- carbenoxolone (inhibitor, non-selective; human)
- octanol (inhibitor, non-selective; human)